Kinetic measurements of one enzymatic reaction
Meleagris gallopavo: unspecific monooxygenase (EC 1.14.14.1). Source: Metabolism of aflatoxin B1 in turkey liver microsomes: the relative roles of cytochromes P450 1A5 and 3A37 (PMID 21616088).
  forward direction; tissue liver; rate law Hill Cooperativity; pH 7.6, 37 °C; Hill coefficient(Aflatoxin B1) 1.7 ± 0.2, concentration(Aflatoxin B1) 1e-07 to 0.001 M, Vmax 0.007833 ± 0.0005 mol s^-1 mol^-1, S_half(Aflatoxin B1) 0.000266 ± 3.2e-05 M, concentration(exo-Aflatoxin B1-8,9-epoxide) 1.6 mg/ml, concentration(NADPH) 0.002 M
Meleagris gallopavo: unspecific monooxygenase (EC 1.14.14.1), CYP1A5 (G1MUB3). Source: Metabolism of aflatoxin B1 in turkey liver microsomes: the relative roles of cytochromes P450 1A5 and 3A37 (PMID 21616088).
  forward direction; tissue liver; rate law Michaelis-Menten; pH 7.6, 37 °C; Vmax 0.001167 ± 0.0001667 mol s^-1 mol^-1, Km(Aflatoxin B1) 6.9e-05 ± 2.6e-05 M, concentration(unknown compound) 1.6 mg/ml, concentration(NADPH) 0.002 M, concentration(Aflatoxin B1) 1e-07 to 0.001 M
Meleagris gallopavo: unspecific monooxygenase (EC 1.14.14.1), CYP3A37 (Q1PCR1). Source: Cloning, expression and functional characterization of cytochrome P450 3A37 from turkey liver with high aflatoxin B1 epoxidation activity (PMID 20707407).
  forward direction; tissue liver; rate law Hill Cooperativity; recombinant; pH 7.6, 37 °C; concentration(unknown compound) 7.09e-07 M, Vmax 0.02417 ± 0.001167 mol s^-1 mol^-1, Hill coefficient(Aflatoxin B1) 1.9 ± 0.18, concentration(Aflatoxin B1) 1e-07 to 0.001 M, concentration(NADPH) 0.002 M, S_half(Aflatoxin B1) 0.000287 ± 2.1e-05 M
  forward direction; tissue liver; inhibited by Ethynyl estradiol
Meleagris gallopavo: unspecific monooxygenase (EC 1.14.14.1), CYP3A37 (Q1PCR1). Source: Metabolism of aflatoxin B1 in turkey liver microsomes: the relative roles of cytochromes P450 1A5 and 3A37 (PMID 21616088).
  forward direction; tissue liver; rate law Hill Cooperativity; pH 7.6, 37 °C; Hill coefficient(Aflatoxin B1) 1.9 ± 0.14, concentration(NADPH) 0.002 M, Vmax 0.006833 ± 0.0001667 mol s^-1 mol^-1, concentration(unknown compound) 1.6 mg/ml, S_half(Aflatoxin B1) 0.000281 ± 1.5e-05 M, concentration(Aflatoxin B1) 1e-07 to 0.001 M

Reaction: H+ + NADPH + O2 + Aflatoxin B1 <-> H2O + NADP+ + exo-Aflatoxin B1-8,9-epoxide (SABIO-RK)